# phosphate acetyltransferase
EC 2.3.1.8
Class: Transferases > Acyltransferases > Transferring groups other than aminoacyl groups
Systematic name: acetyl-CoA:phosphate acetyltransferase
Also called: phosphotransacetylase; phosphoacylase; PTA

Reaction:
acetyl-CoA + phosphate = CoA + acetyl phosphate

Reactions in KEGG:
Propanoyl-CoA + Orthophosphate <=> Propanoyl phosphate + CoA (R00921)
Acetyl-CoA + Orthophosphate <=> CoA + Acetyl phosphate (R00230)

Substrates:
acetyl-CoA; phosphate

Products:
CoA; acetyl phosphate

Pathways:
Taurine and hypotaurine metabolism (map00430)
Pyruvate metabolism (map00620)
Propanoate metabolism (map00640)
Methane metabolism (map00680)
Carbon fixation pathways in prokaryotes (map00720)
Metabolic pathways (map01100)
Microbial metabolism in diverse environments (map01120)

Comment:
Also acts with other short-chain acyl-CoAs.

Orthologs:
phosphate acetyltransferase (pta, K13788): E. coli pta
putative phosphotransacetylase (K15024)
phosphate acetyltransferase (pta, K00625)

History:
EC 2.3.1.8 created 1961, modified 1976

References:
BERGMEYER HU et al. [PHOSPHOTRANSACETYLASE FROM  CLOSTRIDIUM KLUYVERI. CULTURE OF THE BACTERIUM, ISOLATION, CRYSTALLIZATION AND PROPERTIES OF THE ENZYME.] Biochem Z 338:114-21 (1963) PMID:14087284
STADTMAN ER. The purification and properties of phosphotransacetylase. J Biol Chem 196:527-34 (1952) PMID:12980995
Stadtman ER. Phosphotransacetylase from Clostridium kluyveri. Methods Enzymol 1:596-599 (1955)
